Reaction: H2O + Panose <-> alpha-D-Glucose + Maltose (SABIO-RK)

Streptococcus mutans: glucan 1,6-alpha-glucosidase (EC 3.2.1.70), dexB (Q99040). Source: Structural elements in dextran glucosidase responsible for high specificity to long chain substrate (PMID 16503208).
  H2O + Panose => Maltose + alpha-D-Glucose
  Panose + H2O => alpha-D-Glucose + Maltose
  Panose + H2O => Maltose + alpha-D-Glucose; rate law Michaelis-Menten; recombinant; pH 6, 37 °C; concentration(Panose) 0.0002 to 0.064 M, Km(Panose) 0.00103 M, kcat/Km(Panose) 5.22e+05 M^-1 s^-1, concentration(unknown compound) 5.48e-10 to 6.8e-06 M, kcat 538 s^-1